Pentose and glucuronate interconversion in Escherichia coli (strain K12 / MC4100 / BW2952)

Class: Carbohydrate metabolism

Member: Altronate oxidoreductase, gene uxaB (BWG_1340), UniProt C4ZWT8, EC 1.1.1.58
  D-altronate + NAD(+) = keto-D-tagaturonate + NADH + H(+) [RHEA:17813]
  Evidence for the pathway: by sequence model
Member: Uronate isomerase, gene uxaC (BWG_2802), UniProt C4ZR08, EC 5.3.1.12
  D-glucuronate = D-fructuronate [RHEA:13049]
  aldehydo-D-galacturonate = keto-D-tagaturonate [RHEA:27702]
  Evidence for the pathway: by sequence model
Member: Mannonate dehydratase, gene uxuA (BWG_4020), UniProt C4ZT10, EC 4.2.1.8
  D-mannonate = 2-dehydro-3-deoxy-D-gluconate + H2O [RHEA:20097]
  Cofactors: Fe(2+), Mn(2+)
  Evidence for the pathway: by sequence model
